Tryptophan metabolism in Ogataea polymorpha
Subsystem of hanpo-GEM, a genome-scale metabolic model of Ogataea polymorpha. It holds 24 reactions and 26 genes.

1. acetyl-CoA C-acetyltransferase (r_0103), EC 2.3.1.9
   2 acetyl-CoA <-> acetoacetyl-CoA + CoA  (cytoplasm)
   Genes: Hanpo2_16634

2. acetyl-CoA C-acetyltransferase (r_0104), EC 2.3.1.9
   2 acetyl-CoA <-> acetoacetyl-CoA + CoA  (mitochondrion)
   Genes: Hanpo2_16634

3. aldehyde dehydrogenase (acetylaldehyde, NAD) (r_0174), EC 1.2.1.5
   acetaldehyde + H2O + NAD -> acetate + 2 H+ + NADH  (mitochondrion)
   Genes: Hanpo2_16764 or Hanpo2_50694 or Hanpo2_92047 or Hanpo2_92307 or Hanpo2_94101
   Evidence: PMID 15256563

4. aldehyde dehydrogenase (acetylaldehyde, NADP) (r_0175), EC 1.2.1.5
   acetaldehyde + H2O + NADP(+) -> acetate + 2 H+ + NADPH  (mitochondrion)
   Genes: Hanpo2_16609 or Hanpo2_16656 or Hanpo2_16764 or Hanpo2_50694 or Hanpo2_92047 or Hanpo2_92307 or Hanpo2_94101
   Evidence: PMID 15256563

5. aldehyde dehydrogenase (indole-3-acetaldehyde, NAD) (r_0176), EC 1.2.1.5
   H2O + indol-3-ylacetaldehyde + NAD -> 2 H+ + indole-3-acetate + NADH  (mitochondrion)
   Genes: Hanpo2_16764 or Hanpo2_50694 or Hanpo2_92047 or Hanpo2_92307 or Hanpo2_94101

6. aldehyde dehydrogenase (indole-3-acetaldehyde, NADP) (r_0178), EC 1.2.1.5
   H2O + indol-3-ylacetaldehyde + NADP(+) -> 2 H+ + indole-3-acetate + NADPH  (mitochondrion)
   Genes: Hanpo2_16609 or Hanpo2_16656 or Hanpo2_16764 or Hanpo2_50694 or Hanpo2_92047 or Hanpo2_92307 or Hanpo2_94101
   Evidence: PMID 9675847

7. Aminobutyraldehyde dehydrogenase (r_0201), EC 1.2.1.5
   4-aminobutanal + H2O + NAD -> gamma-aminobutyrate + 2 H+ + NADH  (mitochondrion)
   Genes: Hanpo2_16764 or Hanpo2_50694 or Hanpo2_92047 or Hanpo2_92307 or Hanpo2_94101

8. catalase (r_0255), EC 1.11.1.6
   2 hydrogen peroxide -> 2 H2O + oxygen  (cytoplasm)
   Genes: Hanpo2_95533
   Evidence: PMID 3536508

9. catalase (r_0256), EC 1.11.1.6
   2 hydrogen peroxide -> 2 H2O + oxygen  (peroxisome)
   Genes: Hanpo2_95533
   Evidence: PMID 9931255

10. kynureninase (r_0670), EC 3.7.1.3
   H2O + L-kynurenine -> anthranilate + H+ + L-alanine  (cytoplasm)
   Genes: Hanpo2_15342 or Hanpo2_15967
   Evidence: PMID 12062417

11. kynurenine aminotransferase (r_2112), EC 2.6.1.7
   L-kynurenine + pyruvate <-> L-alanine + kynurenic acid  (cytoplasm)
   Genes: Hanpo2_100208
   Evidence: PMID 18205391

12. kynurenine 3-monooxygenase (r_0671), EC 1.14.13.9
   H+ + L-kynurenine + NADPH + oxygen -> 3-hydroxy-L-kynurenine + H2O + NADP(+)  (cytoplasm)
   Genes: Hanpo2_75001
   Evidence: PMID 12062417

13. 3-hydroxy-L-kynurenine hydrolase (r_0045), EC 3.7.1.3
   3-hydroxy-L-kynurenine + H2O -> 3-hydroxyanthranilate + L-alanine  (cytoplasm)
   Genes: Hanpo2_15342 or Hanpo2_15967

14. 3-hydroxyanthranilate 3,4-dioxygenase (r_0058), EC 1.13.11.6
   3-hydroxyanthranilate + oxygen -> 2-amino-3-carboxymuconate-6-semialdehyde + H+  (cytoplasm)
   Genes: Hanpo2_84229
   Evidence: PMID 9539135

15. aldehyde dehydrogenase (acetaldehyde, NADP) (r_0173), EC 1.2.1.4
   acetaldehyde + H2O + NADP(+) -> acetate + 2 H+ + NADPH  (cytoplasm)
   Genes: Hanpo2_16609 or Hanpo2_16764 or Hanpo2_50694 or Hanpo2_92047 or Hanpo2_92307 or Hanpo2_94101
   Evidence: PMID 15256563

16. aldehyde dehydrogenase (indole-3-acetaldehyde, NADP) (r_0177), EC 1.2.1.4
   H2O + indol-3-ylacetaldehyde + NADP(+) -> 2 H+ + indole-3-acetate + NADPH  (cytoplasm)
   Genes: Hanpo2_16609 or Hanpo2_16764 or Hanpo2_50694 or Hanpo2_92047 or Hanpo2_92307 or Hanpo2_94101

17. L-tryptophan:oxygen 2,3-oxidoreductase (decyclizing) (r_0694), EC 1.13.11.52
   L-tryptophan + oxygen -> N-formyl-L-kynurenine  (cytoplasm)
   Genes: Hanpo2_16660
   Evidence: PMID 12062417

18. 2-aminoadipate transaminase (r_0018), EC 2.6.1.39, 2.6.1.57, 2.6.1.7
   2-oxoadipic acid + L-glutamate <-> 2-oxoglutarate + L-2-aminoadipate  (cytoplasm)
   Genes: Hanpo2_100208 or Hanpo2_15646 or Hanpo2_17449 or Hanpo2_81781 or Hanpo2_98096
   Evidence: PMID 10714900, 19342587

19. phenylalanine transaminase (r_0851), EC 2.6.1.39, 2.6.1.57
   2-oxoglutarate + L-phenylalanine <-> keto-phenylpyruvate + L-glutamate  (cytoplasm)
   Genes: Hanpo2_17449 or Hanpo2_98096 or OLD_rhto_RHTO_01136
   Evidence: PMID 9491082, 9491083

20. tyrosine transaminase (r_1063), EC 2.6.1.39, 2.6.1.57
   3-(4-hydroxyphenyl)pyruvate + L-glutamate <-> 2-oxoglutarate + L-tyrosine  (cytoplasm)
   Genes: Hanpo2_17449 or Hanpo2_98096 or OLD_rhto_RHTO_01136
   Evidence: PMID 9491082, 9491083

21. tryptophan transaminase (r_1056), EC 2.6.1.39, 2.6.1.57
   2-oxoglutarate + L-tryptophan -> indole-3-pyruvate + L-glutamate  (cytoplasm)
   Genes: Hanpo2_17449 or Hanpo2_98096 or OLD_rhto_RHTO_01136
   Evidence: PMID 9491082, 9491083

22. glycine-cleavage complex (lipoamide) (r_0505), EC 1.2.4.2, 1.4.4.2, 1.8.1.4, 2.1.2.10, 2.3.1.61
   dihydrolipoamide + NAD -> H+ + lipoamide + NADH  (mitochondrion)
   Genes: (OLD_sce_YAL044C and Hanpo2_15592 and Hanpo2_91309 and Hanpo2_15589) or (Hanpo2_17478 and Hanpo2_91309 and Hanpo2_17421)

23. oxoglutarate dehydrogenase (lipoamide) (r_0832), EC 1.2.4.2, 1.8.1.4, 2.3.1.61
   2-oxoglutarate + H+ + lipoamide -> CO2 + S(8)-succinyldihydrolipoamide  (mitochondrion)
   Genes: Hanpo2_17478 and Hanpo2_91309 and Hanpo2_17421
   Evidence: PMID 10224250

24. oxoglutarate dehydrogenase (dihydrolipoamide S-succinyltransferase) (r_0831), EC 1.2.4.2, 1.8.1.4, 2.3.1.61
   CoA + S(8)-succinyldihydrolipoamide -> dihydrolipoamide + succinyl-CoA  (mitochondrion)
   Genes: Hanpo2_17478 and Hanpo2_91309 and Hanpo2_17421
   Evidence: PMID 2178788